Multi-functional roles of forkhead box protein O in skin aging and diseases
The multi-functional roles of forkhead box protein O in skin aging and diseases. Kyoung Mi Moon, et al. Redox Biol. 2021 Oct;46:102101. PMC8385202, F2

The roles of FoxO3a in melanoma. Nuclear translocation of FoxO3a induced by inactivation of the IGF-I/PI3K/Akt signaling pathway promotes the expression of apoptotic proteins such as BIM, BNIP3, and p27, leading to apoptosis of melanoma cells.
